A schematic illustration of YAP/TAZ regulation of TE and ICM specification in preimplantation embryo
WW Domain-Containing Proteins YAP and TAZ in the Hippo Pathway as Key Regulators in Stemness Maintenance, Tissue Homeostasis, and Tumorigenesis. Yu-An Chen, et al. Front Oncol. 2019;9:60. PMC6378284, F4

A schematic illustration of YAP/TAZ regulation of TE and ICM specification in preimplantation embryo. During preimplantation, the outer blastomeres of the embryo form an outer epithelial trophoectoderm (TE) that envelopes the remaining blastomere and the inner cell mass (ICM). The Hippo pathway plays a crucial role in the cell fate determination. In the outer cells, nuclear YAP and TEAD4 regulate specification of the TE lineage through activation of the TE-specific genes such as Cdx2 and Gata3. In the inner cells, cell-cell adhesions influence the Hippo signaling. Activated Hippo pathway impairs YAP nuclear localization in the ICM lineage, thereby limiting TEAD4 transcription and abrogating the expression of outer TE-specific genes.

Possible Homo sapiens genes, matched automatically to the figure's text: NANOG, CDX2, GATA3
